Reaction catalysed:
- prostaglandin H2 + [thioredoxin]-dithiol = prostaglandin F2alpha + [thioredoxin]-disulfide
Rhea reactions: prostamide F2alpha + [thioredoxin]-disulfide = prostamide H2 + [thioredoxin]-dithiol (RHEA:26373); prostaglandin H2 + [thioredoxin]-dithiol = prostaglandin F2alpha + [thioredoxin]-disulfide (RHEA:28214)

Swiss-Prot proteins (11 in 11 organisms):
- Aquarana catesbeiana (American bullfrog) (Rana catesbeiana): prxl2b (C1C416)
- Bos taurus (Bovine): PRXL2B (Q58CY6)
- Danio rerio (Zebrafish) (Brachydanio rerio): prxl2b (Q6NV24)
- Homo sapiens (Human): PRXL2B (Q8TBF2)
- Mus musculus (Mouse): Prxl2b (Q9DB60)
- Pongo abelii (Sumatran orangutan) (Pongo pygmaeus abelii): PRXL2B (Q5R7S9)
- Rattus norvegicus (Rat): Prxl2b (D3ZVR7)
- Salmo salar (Atlantic salmon): prxl2b (B5X9L9)
- Sus scrofa (Pig): PRXL2B (A9CQL8)
- Xenopus laevis (African clawed frog): prxl2b (Q6AZG8)
- Xenopus tropicalis (Western clawed frog) (Silurana tropicalis): prxl2b (Q28IJ3)

This is EC 1.11.1.20, prostamide/prostaglandin F2alpha synthase.
Other names: prostamide/PGF synthase; prostamide/prostaglandin F synthase; prostamide F synthase; TPGF synthase
Class: Oxidoreductases (EC 1.-.-.-) > Acting on a peroxide as acceptor (EC 1.11.-.-) > Peroxidases (EC 1.11.1.-)
Comments:
- The enzyme contains a thioredoxin-type disulfide as a catalytic group.
- Prostamide H2 and prostaglandin H2 are the best substrates; the latter is converted to prostaglandin F2alpha.
- The enzyme also reduces tert-butyl hydroperoxide, cumene hydroperoxide and H2O2, but not prostaglandin D2 or prostaglandin E2.
